Organism: Homo sapiens
Source: DIANA-TarBase

Experimentally supported targets (133):
ABHD17C ACKR3 ADIPOR2 AGPS AKAP13 AMOTL2 ARID1B ARNT ASB1 ASXL1 ATXN7L3 B4GALT1 BAZ2A BAZ2B BCLAF1 BHLHE40 BOD1L1 BRD4 C14orf119 C1orf216 CANX CBL CCND1 CCND2 CCNF
CD59 CDC25B CLIC4 CMTM3 COPS6 CORO1C CPSF7 CREB3L2 CSNK1E DDR2 DIRAS1 DNAJA1 DNM1L DYNC1H1 EFHD2 EHD1 EIF3D ELL2 ETS1 FBN1 GAPVD1 GJC1 GNA12 GSK3B GSPT2
HECTD1 HERPUD1 HSPA9 ICAM1 IGF2R IRGQ ITGB1 KIF2A KMT2D LOXL2 LPP LTBP1 MAP1B MAP2K1 MAPKAPK2 MATCAP2 MMP16 MTX3 MYLK NCBP1 NDUFS5 NIPSNAP3A NPTX1 NRP1 NSD2
NUCKS1 NUMA1 NUP155 OGFRL1 P4HB PANK2 PAPSS2 PCBP1 PDGFC PFN1 PHLDA1 PID1 PIGS PKD1 PSIP1 QKI RAN RAPH1 RASD1 RASSF8 RBPJ RDX RGS4 RHOB RHOBTB3
RPL10A RPS3 RUBCN SAMD4A SASH1 SBNO1 SEC23A SHISA5 SLC1A5 SLC39A7 SLC41A1 SLIT2 SMTN SNX6 SON SP1 SQSTM1 SYNE3 TAOK2 TRAPPC1 TRIB1 TRIM44 TUBA1B TUBA1C UBTF
VAPB WDR1 WDR76 WDR82 YWHAG ZCCHC2 ZHX3 ZNF518B

microRNA: hsa-miR-603
